Swimming behavior enabled by sv2a Drer
GO-CAM causal activity model. Organism: Danio rerio.

Activities:
1. activity of sv2a [PMID 35686059]
   is causally upstream of or within swimming behavior [PMID 35686059]
2. activity of sv2a [PMID 35686059]
   is causally upstream of or within neuronal action potential propagation [PMID 35686059]

Gene products: sv2a